Organism: Homo sapiens
Source: scConnect, family

Members (4):
1. SLC36A1, SLC36A2, SLC36A3, SLC36A4

Category: SLC36 family of proton-coupled amino acid transporters